MNXR146940: L-aspartate:2-oxo acid aminotransferase

Reaction: L-aspartate (MNXM1364497) + a 2-oxo acid = oxaloacetate (MNXM46) + alpha-Amino acid (MNXM735846)
Not balanced or not checked.
Compounds:
- L-aspartate (MNXM1364497; chebi:29991), C4H6NO4, charge -1, SMILES [NH3+][C@@H](CC(=O)[O-])C(=O)[O-]
- a 2-oxo acid (named as in the source reaction)
- oxaloacetate (MNXM46; chebi:16452), C4H2O5, charge -2, SMILES O=C([O-])CC(=O)C(=O)[O-]
- alpha-Amino acid (MNXM735846; keggC:C05167), C2H4NO2*, charge 0, SMILES [*]C(N)C(=O)O
EC numbers: 2.6.1.-

The same reaction in each source database:
- KEGG R00493 (L-aspartate:2-oxo acid aminotransferase): L-Aspartate + 2-Oxo acid <=> alpha-Amino acid + Oxaloacetate
